The Calicivirus NS1-2 Viroporin (NS1-2 VP) Family (TC 1.A.125)

Transporter Classification Database family. Class 1: Channels/Pores; subclass 1.A: α-Type Channels. 11 transport systems.

1.A.125.1.1  Tulane Virus polyprotein of 1447 aas with the first 233 aas corresponding to the viroporin, NS1-2. It has two TMS near the C-terminus of this viroporin (Strtak et al. 2019). See family description for more details.
  Example: NS1-2 of Tulane virus
  Substrates: ion, calcium ion
  Protein: YP_009666335.1 - nonstructural polyprotein - Tulane virus

1.A.125.1.2  Polyprotein of 2037 aas with the viroporin encoded within the ~ first 233 aas.
  Example: Polyprotein of Racaecavirus sp., an unclassified Riboviria
  Protein: QIJ70018.1 - polyprotein - Racaecavirus sp. - 2 TMS

1.A.125.1.3  Polyprotein of 1991 aas including an N-terminal viroporin in ~ the first 233 aas, homologous to Ns1-2.
  Example: Polyprotein of marmot norovirus
  Substrates: ion
  Protein: YP_009552830.1 - polyprotein - Marmot norovirus

1.A.125.1.4  Nonstructural polyprotein of 1943 aas and 1 or 2 C-terminal TMSs in the first 233 aas of this polyprotein which probably code for a viroporin (see family description as well as 1.A.125.1.1).
  Example: Polyprotein of Norovirus GVI
  Protein: QHC83293.1 - nonstructural polyprotein - Norovirus GVI - 1 TMS

1.A.125.1.5  N-terminal leader protein p48 of 398 aas and possibly 1 or 2 C-terminal TMSs. Possible viroporin based on sequence similarity with TC# 1.A.125.1.1.
  Example: p48 of Norovirus GI
  Protein: NP_786945.1 - N-terminal leader protein p48 - Norovirus GI

1.A.125.1.6  Polyprotein of 2208 aas and at least 4 TMSs, two near the N-terminus of the polyprotein where a viroporin may be present.
  Example: Polyprotein of Guangdong greater green snake calicivirus
  Protein: AVM87221.1 - polyprotein - Guangdong greater green snake calicivirus

1.A.125.1.7  Polyprotein of 2386 aas and 2 probable TMSs at the C-terminal end of the first 260 aas where the viroporin may be.
  Example: Polyprotein of Zhejiang gunthers frog calicivirus 2
  Protein: AVM87548.1 - polyprotein, partial - Zhejiang gunthers frog calicivirus 2

1.A.125.2.1  HRAS-like suppressor 2 of 178 aas and 1 or 2 C-terminal TMSs.
  Example: Suppressor of Cyprinus carpio (common carp)
  Protein: XP_018928828.1 - PREDICTED: HRAS-like suppressor 2 - Cyprinus carpio - 1 TMS

1.A.125.2.2  Phospholipase A and acyltransferase 3-like of 170 aas and 2 C-terminal TMSs.
  Example: Phospholipase A of Neolamprologus brichardi
  Protein: XP_006781383.1 - phospholipase A and acyltransferase 3-like - Neolamprologus brichardi - 1 TMS

1.A.125.2.3  Lecithin retinol acyltransferase family protein of 202 aas with two moderately hydrophobic peaks (N-terminal) and two amphipathic peaks (C-terminal).
  Example: Acyltransferase of Cupriavidus sp.
  Protein: WP_198173327.1 - lecithin retinol acyltransferase family protein - Cupriavidus sp. USMAA2-4

1.A.125.2.4  Uncharacterized protein of 345 aas and 2 C-terminal TMSs.
  Example: UP of Zonotrichia albicollis (white-throated sparrow)
  Protein: XP_005489475.1 - uncharacterized protein LOC102066727 - Zonotrichia albicollis - 2 TMS